Ortholog: MFS transporter, copper transporter
KEGG ortholog K28764
Symbol: CT1

## Genes in model organisms
- Oryza sativa japonica (Japanese rice): 4333528
